A human gene variant entry

## Variations
  mutations; OmimVar: 605248

## Networks
  Calcium signaling (nt06528)
  Lysosome (nt06551)

## Diseases
  Mucolipidosis IV (H00144)
  Lisch epithelial corneal dystrophy (H02822)

Name of this variant: MCOLN1 mutation
KEGG variant 57192v1, Homo sapiens
Type: Loss of function
Gene: MCOLN1  mucolipin-1

## References
  Boudewyn LC and Walkley SU. Current concepts in the neuropathogenesis of mucolipidosis type IV. J Neurochem 148:669-689 (2019) doi:10.1111/jnc.14462
